Reaction: S-adenosyl-L-homocysteine + an [sRNA]-3'-end 2'-O-methylated ribonucleotide + H(+) = S-adenosyl-L-methionine + an [sRNA]-3'-end ribonucleotide
Mass and charge balanced.
Compounds:
- S-adenosyl-L-homocysteine (MNXM1102167; chebi:57856), C14H20N6O5S, charge 0, SMILES NC1=NC=NC2=C1N=CN2[C@@H]1O[C@H](CSCC[C@H]([NH3+])C(=O)[O-])[C@@H](O)[C@H]1O
- an [sRNA]-3'-end 2'-O-methylated ribonucleotide (MNXM1562611; metacycM:2Prime-O-methyl-3Prime-Terminated-sRNAs), C6H10O7P*2, charge -1, SMILES [*]OP(=O)([O-])OC[C@H]1O[C@@H]([*])[C@H](OC)[C@@H]1O
- H(+) (MNXM1; mnx:PROTON), H, charge 1, SMILES [H+]
- S-adenosyl-L-methionine (MNXM1363767; chebi:59789), C15H23N6O5S, charge 1, SMILES C[S+](CC[C@H]([NH3+])C(=O)[O-])C[C@H]1O[C@@H](N2C=NC3=C2N=CN=C3N)[C@H](O)[C@@H]1O
- an [sRNA]-3'-end ribonucleotide (MNXM1562636; metacycM:3Prime-OH-Terminated-sRNAs), C5H8O7P*2, charge -1, SMILES [*]OP(=O)([O-])OC[C@H]1O[C@@H]([*])[C@H](O)[C@@H]1O

The same reaction in each source database:
- MetaCyc: S-adenosyl-L-methionine + an [sRNA]-3'-end ribonucleotide => S-adenosyl-L-homocysteine + an [sRNA]-3'-end 2'-O-methylated ribonucleotide + H+

Names: small RNA 2'-O-methyltransferase
EC numbers: 2.1.1.386 (small RNA 2'-O-methyltransferase)
Source identifiers: MetaCyc RXN-23262
MetaNetX MNXR199926
